Reaction: UWM6 (MNXM5330) = 7,9,12-Decaketide intermediate 3 (MNXM8205)
Not balanced or not checked.
Compounds:
- UWM6 (MNXM5330; metacycM:CPD-12949), C19H18O6, charge 0, SMILES C[C@]1(O)CC(=O)[C@@H]2C3=CC4=CC=CC(O)=C4C(O)=C3C(=O)C[C@]2(O)C1
- 7,9,12-Decaketide intermediate 3 (MNXM8205; chebi:81678), C20H19O8S*, charge 0, SMILES [*]SC(=O)CC(=O)CC(=O)CC1=CC=CC(O)=C1C(=O)CC(=O)CC(=O)CC(C)=O

The same reaction in each source database:
- KEGG: 7,9,12-Decaketide intermediate 3 <=> UWM6
- ModelSEED: 7,9,12-Decaketide intermediate 3 = UWM6

Names: R09340

Source identifiers: KEGG R09340, ModelSEED rxn16181
MetaNetX MNXR139698
